Niacinamide (part 1 of 2)
Mus musculus, Comparative Toxicogenomics Database, MeSH D009536

Niacinamide results in decreased expression of mRNA:
- Col1a1, Runx2, Tnfrsf11b, Tnfsf11 (PMID 16813520)

Niacinamide results in decreased expression of protein:
- Ncor1, Runx2 (PMID 22539994)

Niacinamide results in increased secretion of protein:
- Adipoq (PMID 17452443)

Niacinamide results in increased expression of protein:
- Pparg (PMID 22539994)

Niacinamide results in decreased activity of protein:
- Sirt1 (PMID 16366736)

Interactions in context:
- 2,5-dihydroxybenzoic acid inhibits the reaction [[Streptozocin co-treated with Niacinamide] results in increased expression of ACE mRNA] (PMID 37120126)
- Metformin inhibits the reaction [[Streptozocin co-treated with Niacinamide] results in increased expression of ACE mRNA] (PMID 37120126)
- [Streptozocin co-treated with Niacinamide] results in increased expression of ACE mRNA (PMID 37120126)
- 2,5-dihydroxybenzoic acid inhibits the reaction [[Streptozocin co-treated with Niacinamide] results in decreased expression of ACE2 mRNA] (PMID 37120126)
- Metformin inhibits the reaction [[Streptozocin co-treated with Niacinamide] results in decreased expression of ACE2 mRNA] (PMID 37120126)
- [Streptozocin co-treated with Niacinamide] results in decreased expression of ACE2 mRNA (PMID 37120126)
- Niacinamide affects the reaction [9,10-Dimethyl-1,2-benzanthracene results in increased expression of AGO2 mRNA] (PMID 24792773)
- Niacinamide affects the reaction [9,10-Dimethyl-1,2-benzanthracene results in increased expression of AGO2 protein] (PMID 24792773)
- 2,5-dihydroxybenzoic acid inhibits the reaction [[Streptozocin co-treated with Niacinamide] results in increased expression of AGTR1A mRNA] (PMID 37120126)
- Metformin inhibits the reaction [[Streptozocin co-treated with Niacinamide] results in increased expression of AGTR1A mRNA] (PMID 37120126)
- [Streptozocin co-treated with Niacinamide] results in increased expression of AGTR1A mRNA (PMID 37120126)
- [Butyric Acid co-treated with Niacinamide co-treated with Glucaric Acid] inhibits the reaction [9,10-Dimethyl-1,2-benzanthracene results in decreased expression of APAF1 mRNA] (PMID 25478867)
- [Butyric Acid co-treated with Niacinamide co-treated with Glucaric Acid] inhibits the reaction [9,10-Dimethyl-1,2-benzanthracene results in decreased expression of APAF1 protein] (PMID 25478867)
- Niacinamide inhibits the reaction [9,10-Dimethyl-1,2-benzanthracene results in decreased expression of APAF1 mRNA] (PMID 25478867)
- Niacinamide inhibits the reaction [9,10-Dimethyl-1,2-benzanthracene results in decreased expression of APAF1 protein] (PMID 25478867)
- [Butyric Acid co-treated with Niacinamide co-treated with Glucaric Acid] inhibits the reaction [9,10-Dimethyl-1,2-benzanthracene results in decreased expression of BAX mRNA] (PMID 25478867)
- [Butyric Acid co-treated with Niacinamide co-treated with Glucaric Acid] inhibits the reaction [9,10-Dimethyl-1,2-benzanthracene results in decreased expression of BAX protein] (PMID 25478867)
- Niacinamide inhibits the reaction [9,10-Dimethyl-1,2-benzanthracene results in decreased expression of BAX mRNA] (PMID 25478867)
- Niacinamide inhibits the reaction [9,10-Dimethyl-1,2-benzanthracene results in decreased expression of BAX protein] (PMID 25478867)
- [Butyric Acid co-treated with Niacinamide co-treated with Glucaric Acid] inhibits the reaction [9,10-Dimethyl-1,2-benzanthracene results in increased expression of BCL2 mRNA] (PMID 25478867)
- [Butyric Acid co-treated with Niacinamide co-treated with Glucaric Acid] inhibits the reaction [9,10-Dimethyl-1,2-benzanthracene results in increased expression of BCL2 protein] (PMID 25478867)
- Niacinamide inhibits the reaction [9,10-Dimethyl-1,2-benzanthracene results in increased expression of BCL2 mRNA] (PMID 25478867)
- Niacinamide inhibits the reaction [9,10-Dimethyl-1,2-benzanthracene results in increased expression of BCL2 protein] (PMID 25478867)
- Niacinamide inhibits the reaction [9,10-Dimethyl-1,2-benzanthracene results in increased expression of BMI1 mRNA] (PMID 24792773)
- Niacinamide inhibits the reaction [9,10-Dimethyl-1,2-benzanthracene results in increased expression of BMI1 protein] (PMID 24792773)
- [Butyric Acid co-treated with Niacinamide co-treated with Glucaric Acid] inhibits the reaction [9,10-Dimethyl-1,2-benzanthracene results in decreased activity of CASP3 protein] (PMID 25478867)
- [Butyric Acid co-treated with Niacinamide co-treated with Glucaric Acid] inhibits the reaction [9,10-Dimethyl-1,2-benzanthracene results in decreased expression of CASP3 mRNA] (PMID 25478867)
- [Butyric Acid co-treated with Niacinamide co-treated with Glucaric Acid] inhibits the reaction [9,10-Dimethyl-1,2-benzanthracene results in decreased expression of CASP3 protein] (PMID 25478867)
- Niacinamide inhibits the reaction [9,10-Dimethyl-1,2-benzanthracene results in decreased activity of CASP3 protein] (PMID 25478867)
- Niacinamide inhibits the reaction [9,10-Dimethyl-1,2-benzanthracene results in decreased expression of CASP3 mRNA] (PMID 25478867)
- Niacinamide inhibits the reaction [9,10-Dimethyl-1,2-benzanthracene results in decreased expression of CASP3 protein] (PMID 25478867)
- Niacinamide promotes the reaction [Antimycin A results in increased cleavage of CASP3 protein] (PMID 24040102)
- Niacinamide promotes the reaction [Hydrogen Peroxide results in increased cleavage of CASP3 protein] (PMID 24040102)
- [Butyric Acid co-treated with Niacinamide co-treated with Glucaric Acid] inhibits the reaction [9,10-Dimethyl-1,2-benzanthracene results in decreased activity of CASP9 protein] (PMID 25478867)
- [Butyric Acid co-treated with Niacinamide co-treated with Glucaric Acid] inhibits the reaction [9,10-Dimethyl-1,2-benzanthracene results in decreased expression of CASP9 mRNA] (PMID 25478867)
- [Butyric Acid co-treated with Niacinamide co-treated with Glucaric Acid] inhibits the reaction [9,10-Dimethyl-1,2-benzanthracene results in decreased expression of CASP9 protein] (PMID 25478867)
- Niacinamide inhibits the reaction [9,10-Dimethyl-1,2-benzanthracene results in decreased activity of CASP9 protein] (PMID 25478867)
- Niacinamide inhibits the reaction [9,10-Dimethyl-1,2-benzanthracene results in decreased expression of CASP9 mRNA] (PMID 25478867)
- Niacinamide inhibits the reaction [9,10-Dimethyl-1,2-benzanthracene results in decreased expression of CASP9 protein] (PMID 25478867)
- 2,5-dihydroxybenzoic acid inhibits the reaction [[Streptozocin co-treated with Niacinamide] results in decreased activity of CAT protein] (PMID 37120126)
- Metformin inhibits the reaction [[Streptozocin co-treated with Niacinamide] results in decreased activity of CAT protein] (PMID 37120126)
- [Streptozocin co-treated with Niacinamide] results in decreased activity of CAT protein (PMID 37120126)
- CD38 gene mutant form promotes the reaction [Niacinamide inhibits the reaction [NADP promotes the reaction [FASL protein results in increased abundance of NAADP]]] (PMID 20200208)
- Niacinamide promotes the reaction [TNF protein results in increased expression of CD40 mRNA] (PMID 22717288)
- [Butyric Acid co-treated with Niacinamide co-treated with Glucaric Acid] inhibits the reaction [9,10-Dimethyl-1,2-benzanthracene results in decreased expression of CDKN1A mRNA] (PMID 25478867)
- [Butyric Acid co-treated with Niacinamide co-treated with Glucaric Acid] inhibits the reaction [9,10-Dimethyl-1,2-benzanthracene results in decreased expression of CDKN1A protein] (PMID 25478867)
- Niacinamide inhibits the reaction [9,10-Dimethyl-1,2-benzanthracene results in decreased expression of CDKN1A mRNA] (PMID 25478867)
- Niacinamide inhibits the reaction [9,10-Dimethyl-1,2-benzanthracene results in decreased expression of CDKN1A protein] (PMID 25478867)
- Niacinamide inhibits the reaction [9,10-Dimethyl-1,2-benzanthracene results in decreased expression of CDKN2A mRNA] (PMID 24792773)
- Niacinamide inhibits the reaction [9,10-Dimethyl-1,2-benzanthracene results in decreased expression of CDKN2A protein] (PMID 24792773)
- Niacinamide inhibits the reaction [9,10-Dimethyl-1,2-benzanthracene results in increased methylation of CDKN2A promoter] (PMID 24792773)
- 2,5-dihydroxybenzoic acid inhibits the reaction [[Streptozocin co-treated with Niacinamide] results in increased expression of CYBB mRNA] (PMID 37120126)
- Metformin inhibits the reaction [[Streptozocin co-treated with Niacinamide] results in increased expression of CYBB mRNA] (PMID 37120126)
- [Streptozocin co-treated with Niacinamide] results in increased expression of CYBB mRNA (PMID 37120126)
- Niacinamide affects the reaction [9,10-Dimethyl-1,2-benzanthracene results in increased expression of DICER1 mRNA] (PMID 24792773)
- Niacinamide affects the reaction [9,10-Dimethyl-1,2-benzanthracene results in increased expression of DICER1 protein] (PMID 24792773)
- Niacinamide inhibits the reaction [geranylgeranylacetone results in increased expression of DLG1 mRNA] (PMID 21232033)
- [Niacinamide results in decreased activity of SIRT1 protein] which results in decreased expression of DLG1 mRNA (PMID 21232033)
- Niacinamide affects the reaction [9,10-Dimethyl-1,2-benzanthracene results in increased expression of DNMT1 mRNA] (PMID 24792773)
- Niacinamide affects the reaction [9,10-Dimethyl-1,2-benzanthracene results in increased expression of DNMT1 protein] (PMID 24792773)
- Niacinamide inhibits the reaction [NADP promotes the reaction [FASL protein results in increased abundance of NAADP]] (PMID 20200208)
- Niacinamide inhibits the reaction [FOXO1 protein results in increased expression of G6PC1 mRNA] (PMID 16917544)
- Niacinamide inhibits the reaction [FOXO1 protein results in increased expression of IGFBP1 mRNA] (PMID 16917544)
- Niacinamide affects the reaction [9,10-Dimethyl-1,2-benzanthracene results in increased expression of HDAC1 mRNA] (PMID 24792773)
- Niacinamide affects the reaction [9,10-Dimethyl-1,2-benzanthracene results in increased expression of HDAC1 protein] (PMID 24792773)
- 2,5-dihydroxybenzoic acid inhibits the reaction [[Streptozocin co-treated with Niacinamide] results in decreased expression of IL10 mRNA] (PMID 37120126)
- 2,5-dihydroxybenzoic acid inhibits the reaction [[Streptozocin co-treated with Niacinamide] results in decreased expression of IL10 protein] (PMID 37120126)
- Metformin inhibits the reaction [[Streptozocin co-treated with Niacinamide] results in decreased expression of IL10 mRNA] (PMID 37120126)
- Metformin inhibits the reaction [[Streptozocin co-treated with Niacinamide] results in decreased expression of IL10 protein] (PMID 37120126)
- [Streptozocin co-treated with Niacinamide] results in decreased expression of IL10 mRNA (PMID 37120126)
- [Streptozocin co-treated with Niacinamide] results in decreased expression of IL10 protein (PMID 37120126)
- 2,5-dihydroxybenzoic acid promotes the reaction [[Streptozocin co-treated with Niacinamide] results in decreased expression of KEAP1 mRNA] (PMID 37120126)
- Metformin promotes the reaction [[Streptozocin co-treated with Niacinamide] results in decreased expression of KEAP1 mRNA] (PMID 37120126)
- Niacinamide inhibits the reaction [Acetaminophen results in increased expression of KEAP1 protein] (PMID 33949241)
- [Streptozocin co-treated with Niacinamide] results in decreased expression of KEAP1 mRNA (PMID 37120126)
- 2,5-dihydroxybenzoic acid inhibits the reaction [[Streptozocin co-treated with Niacinamide] results in increased expression of MIR125B] (PMID 37120126)
- Metformin inhibits the reaction [[Streptozocin co-treated with Niacinamide] results in increased expression of MIR125B] (PMID 37120126)
- [Streptozocin co-treated with Niacinamide] results in increased expression of MIR125B (PMID 37120126)
- 2,5-dihydroxybenzoic acid promotes the reaction [[Streptozocin co-treated with Niacinamide] results in increased expression of MIR200A] (PMID 37120126)
- Metformin promotes the reaction [[Streptozocin co-treated with Niacinamide] results in increased expression of MIR200A] (PMID 37120126)
- [Streptozocin co-treated with Niacinamide] results in increased expression of MIR200A (PMID 37120126)
- Niacinamide inhibits the reaction [9,10-Dimethyl-1,2-benzanthracene affects the expression of MIR203 mRNA] (PMID 24792773)
- Niacinamide inhibits the reaction [9,10-Dimethyl-1,2-benzanthracene results in increased methylation of MIR203 promoter] (PMID 24792773)
- Niacinamide affects the reaction [9,10-Dimethyl-1,2-benzanthracene results in increased expression of MYC mRNA] (PMID 24792773)
- Niacinamide inhibits the reaction [9,10-Dimethyl-1,2-benzanthracene results in increased expression of MYC protein] (PMID 24792773)
- Niacinamide inhibits the reaction [Butylhydroxybutylnitrosamine results in increased expression of and results in increased localization of MYC protein] (PMID 22028816)
- Niacinamide inhibits the reaction [Acetaminophen results in decreased expression of NAMPT protein] (PMID 33949241)
- Niacinamide inhibits the reaction [[Acetaminophen results in decreased expression of NAMPT protein] which results in decreased abundance of NAD] (PMID 33949241)
- Niacinamide affects the reaction [PPARG protein binds to NCOR1 protein] (PMID 22539994)
- 2,5-dihydroxybenzoic acid promotes the reaction [[Streptozocin co-treated with Niacinamide] results in increased expression of NFE2L2 protein] (PMID 37120126)
- Metformin promotes the reaction [[Streptozocin co-treated with Niacinamide] results in increased expression of NFE2L2 protein] (PMID 37120126)
- [Niacinamide co-treated with Acetaminophen] affects the localization of NFE2L2 protein (PMID 33949241)
- Niacinamide inhibits the reaction [Acetaminophen results in decreased expression of NFE2L2 protein] (PMID 33949241)
- [Streptozocin co-treated with Niacinamide] results in increased expression of NFE2L2 protein (PMID 37120126)
- Niacinamide inhibits the reaction [Resveratrol results in decreased expression of NOS2 mRNA] (PMID 23735732)
- Niacinamide inhibits the reaction [Resveratrol results in decreased expression of NOS2 protein] (PMID 23735732)
- 2,5-dihydroxybenzoic acid promotes the reaction [[Streptozocin co-treated with Niacinamide] results in increased expression of NQO1 mRNA] (PMID 37120126)
- Metformin promotes the reaction [[Streptozocin co-treated with Niacinamide] results in increased expression of NQO1 mRNA] (PMID 37120126)
- [Streptozocin co-treated with Niacinamide] results in increased expression of NQO1 mRNA (PMID 37120126)
- [Glycerol co-treated with Succinic Acid co-treated with Glucose-6-Phosphate co-treated with Pantothenic Acid co-treated with Niacinamide] results in increased expression of NR4A1 mRNA (PMID 20505214)
- Niacinamide inhibits the reaction [Butylhydroxybutylnitrosamine results in decreased expression of and results in decreased localization of PMP22 protein] (PMID 22028816)
- Resveratrol inhibits the reaction [Niacinamide results in increased expression of PPARG protein] (PMID 22539994)
- [Niacinamide results in decreased activity of SIRT1 protein] inhibits the reaction [SIRT1 protein results in increased expression of PPARGC1A mRNA] (PMID 23891692)
- 2,5-dihydroxybenzoic acid inhibits the reaction [[Streptozocin co-treated with Niacinamide] results in increased phosphorylation of RELA protein] (PMID 37120126)
